A biochemical reaction

[Equation]
ATP + D-Allose <=> ADP + D-Allose 6-phosphate

[Compounds]
- ATP (C00002, C10H16N5O13P3)
- ADP (C00008, C10H15N5O10P2)
- D-Allose (C01487, C6H12O6)
- D-Allose 6-phosphate (C02962, C6H13O9P)

[Substrate-product pairs]
- ATP / ADP (RC00002)
- D-Allose / D-Allose 6-phosphate (RC00017)

[Pathways]
- Fructose and mannose metabolism (map00051)
- Metabolic pathways (map01100)
- Microbial metabolism in diverse environments (map01120)

This reaction is ATP:D-allose 6-phosphotransferase.
KEGG reaction R03576

[Enzymes]
- allose kinase (EC 2.7.1.55)

[Orthologs]
- allose kinase (alsK, K00881): E. coli alsK

[Cross-references]
- RHEA: 14808
